Organism: Stenotrophomonas maltophilia (Pseudomonas maltophilia) (Xanthomonas maltophilia)

Sub-pathway: L-cysteine from L-serine
Step 1 of 2: Serine O-succinyltransferase, UniProt A0A0I9RJ56, EC 2.3.1.-, 2.3.1.46
  succinyl-CoA + L-serine = O-succinyl-L-serine + CoA [RHEA:52820] PMID:28581482
  L-homoserine + succinyl-CoA = O-succinyl-L-homoserine + CoA [RHEA:22008] PMID:28581482
  Location: Cytoplasm
  Function: Transfers a succinyl group from succinyl-CoA to L-serine, forming succinyl-L-serine. In vitro, also has homoserine succinyl transferase activity.
  Evidence for the pathway: curator inference (PMID:28581482)

Pathway: L-cysteine biosynthesis (amino-acid biosynthesis) in Stenotrophomonas maltophilia (Pseudomonas maltophilia) (Xanthomonas maltophilia).
